EC 2.3.1.199: very-long-chain 3-oxoacyl-CoA synthase (BRENDA) (part 1 of 2)
Reaction: a very-long-chain acyl-CoA + malonyl-CoA = a very-long-chain 3-oxoacyl-CoA + CO2 + coenzyme A
Class: Transferases > Acyltransferases > Transferring groups other than aminoacyl groups
Synonyms: 3-ketoacyl CoA synthase, 3-ketoacyl-CoA synthase, acyl-CoA elongase, At1g01120, At2g26640, beta-ketoacyl CoA synthase, beta-ketoacyl-CoA synthase, CER2-LIKE1, CER2-LIKE2, CER26, CER26L, CER6, CER60, condensing enzyme, Cut1, CUT1L, ECERIFERUM 26, ECERIFERUM 26-like, ELO, ELo1, Elo1p, Elo2p, Elo3p, EloA, ELOVL1, Elovl6, ELOVL7, FA elongase, FAE1, FAE1 beta-ketoacyl-CoA synthase, FAE1 KCS, Fatty acid elongase, fatty acid elongase 1, fatty acid elongation 1, fatty acid elongation1, KCS, Kcs1, KCS17, KCS2, KCS2/DAISY, KCS20, microsomal fatty acid elongase, Onion2, Os03g0220100, Os10 g0416200, seed-specific condensing enzyme, very-long-chain fatty acid condensing enzyme, very-long-chain fatty acid-condensing enzyme, VLCFA condensing enzyme, VLCFA elongase
KEGG pathways: Biosynthesis of unsaturated fatty acids; Fatty acid biosynthesis
MetaCyc pathways: (9Z)-tricosene biosynthesis; arachidonate biosynthesis IV (8-detaturase, lower eukaryotes); arachidonate biosynthesis V (8-detaturase, mammals); hydroxylated fatty acid biosynthesis (plants); icosapentaenoate biosynthesis III (8-desaturase, mammals); icosapentaenoate biosynthesis V (8-desaturase, lower eukaryotes); juniperonate biosynthesis; mycolate biosynthesis; sciadonate biosynthesis; stearate biosynthesis I (animals); stearate biosynthesis II (bacteria and plants); stearate biosynthesis IV; ultra-long-chain fatty acid biosynthesis; very long chain fatty acid biosynthesis I; very long chain fatty acid biosynthesis II

Protein:
- Saccharomyces cerevisiae, Saccharomyces cerevisiae X2180-1A, Arabidopsis thaliana, Brassica napus, Saccharomyces cerevisiae W3031B, Lemna aequinoctialis, Mus musculus, Oryza sativa, Hordeum vulgare [Dittrich 1998, Kunst 2000, Ghanevati 2002, Katavic 2004, Toke 1996, Oh 1997, Tresch 2012, Millar 1999, Millar 1997, Todd 1999, Sassa 2013, Tsuda 2013, Li 2018]
- ecotype Columbia; Arabidopsis thaliana [Blacklock 2006, Reina-Pinto 2009]
- ecotype Columbia-0; Arabidopsis thaliana [Lee 2009]
- C8KHM6; Mortierella alpina, Mortierella alpina 1S-4 [Sakuradani 2009]
- CER26L (Q9LIS1), CER26 (Q9SVM9); Arabidopsis thaliana [Haslam 2015]
- CUT1 (Q9XF43); Arabidopsis thaliana [Fiebig 2000]
- eloA (Q54CJ4); Dictyostelium discoideum, Dictyostelium discoideum AX3 [Blacklock 2008]
- ELOVL5 (G8IIS1); Solea senegalensis [Morais 2015]
- ELOVL6 (Q9H5J4); Homo sapiens [Naganuma 2014]
- ELOVL7 (A1L3X0); Homo sapiens [Purdy 2015]
- Os03g0220100 (Q10PV5); Oryza sativa, Oryza sativa Japonica Group [Yamauchi 2015, Wang 2017]
- Q2QCW7 (cultivar Xuzhou 142); Gossypium hirsutum [Qin 2007]
- Q32VC2; Crambe hispanica subsp. abyssinica [Fujisawa 2008]

Natural substrates and products:
- a very-long-chain acyl-CoA + malonyl-CoA -> a very-long-chain 3-oxoacyl-CoA + CO2 + CoA; Hordeum vulgare, Oryza sativa Japonica Group [Li 2018, Wang 2017]
- a very-long-chain acyl-CoA + malonyl-CoA -> a very-long-chain 3-oxoacyl-CoA + CO2 + coenzyme A; Homo sapiens [Naganuma 2014]

Substrates and products:
- At1g01120 (KCS1) and At2g26640 have broad substrate specificities when assayed with saturated and monounsaturated C16 to C24 acyl-CoAs while At4g34510 is specific for saturated fatty acyl-CoA substrates. KCS1 is most active with palmitic acid, palmitoleic acid, stearic acid, and arachidic acid but has very little activity with oleic acid and acyl chains longer than C20. At4g34510 is specific for saturated acyl-CoAs up to C22. FAE1 uses palmitic acid, palmitoleic acid, stearic acid, oleic acid, arachidic acid, 20:1, behenic acid, erucic acid, and lignoceric acid as substratesis and is specific for acyl-CoAs of 16 and 18 carbons in length; Arabidopsis thaliana [Blacklock 2006]
- almost no activity with palmitic acid and 17:1DELTA9; Dictyostelium discoideum, Dictyostelium discoideum AX3 [Blacklock 2008]
- no activity with saturated and unsaturated fatty acids longer than C16; Homo sapiens [Naganuma 2014]
- the effect of CER2-LIKE1 and CER2-LIKE2 proteins on fatty acid elongation is limited to specific condensing enzyme partners, and CER2-LIKE proteins either have their own unique substrate specificity, or a unique effect on the substrate specificity of the condensing enzyme with which they function; Arabidopsis thaliana [Haslam 2015]
- the enzyme is able to elongate the C16-acyl-CoA up to C26-acyl-CoA; Gossypium hirsutum [Qin 2007]
- the enzyme is specific for acyl chain lengths between 16 and 20 carbons; Hordeum vulgare [Li 2018]
- the enzyme shows highest activity towards saturated and monounsaturated C16 and C18. In the absence of an acyl-CoA substrate, the enzyme is unable to carry out decarboxylation of malonyl-CoA; Arabidopsis thaliana [Ghanevati 2002]
- the enzyme shows no activity with polyunsaturated linoleic acid and alpha-linolenic acid and little or no activity with acyl-CoAs having 22 carbons or longer in chain length; Arabidopsis thaliana [Ghanevati 2002]
- (11Z)-eicosenoyl-CoA + malonyl-CoA -> ?; Brassica napus [Katavic 2004]
- (9Z)-hexadec-9-enoyl-CoA + malonyl-CoA => (11Z)-3-oxooctadec-11-enoyl-CoA + CO2 + coenzyme A; Mortierella alpina, Mortierella alpina 1S-4 [Sakuradani 2009]
- (9Z,12Z)-octadec-9,12-dienoyl-CoA + malonyl-CoA => (11Z,14Z)-3-oxoeicosa-11,14-dienoyl-CoA + CO2 + coenzyme A; Mortierella alpina, Mortierella alpina 1S-4 [Sakuradani 2009]
- (9Z,12Z,15Z)-octadeca-9,12,15-trienoyl-CoA + malonyl-CoA -> (11Z,14Z,17Z)-3-oxoeicosa-11,14,17-trienoyl-CoA + CO2 + coenzyme A; Mortierella alpina, Mortierella alpina 1S-4 [Sakuradani 2009]
- arachidoyl-CoA + malonyl-CoA -> ?; Arabidopsis thaliana, Lemna aequinoctialis [Tresch 2012]
- arachidoyl-CoA + malonyl-CoA -> ? (25% activity compared to oleoyl-CoA); Arabidopsis thaliana [Ghanevati 2002]
- arachidoyl-CoA + malonyl-CoA -> ? (best substrate for At4g34510); Arabidopsis thaliana [Blacklock 2006]
- behenoyl-CoA + malonyl-CoA -> ?; Arabidopsis thaliana, Lemna aequinoctialis [Tresch 2012]
- cerotoyl-CoA + malonyl-CoA -> ?; Arabidopsis thaliana, Lemna aequinoctialis [Tresch 2012]
- decanoyl-CoA + malonyl-CoA -> ?; Saccharomyces cerevisiae [Dittrich 1998]
- eicosenoyl-CoA + malonyl-CoA -> ? (22:1DELTA13); Crambe hispanica subsp. abyssinica [Fujisawa 2008]
- erucoyl-CoA + malonyl-CoA -> ? (20:1DELTA11); Crambe hispanica subsp. abyssinica [Fujisawa 2008]
- erucoyl-CoA + malonyl-CoA -> ? (22:1DELTA13); Brassica napus [Katavic 2004]
- lauroyl-CoA + malonyl-CoA -> ?; Saccharomyces cerevisiae [Dittrich 1998]
- myristoyl-CoA + malonyl-CoA -> ? (best substrate); Saccharomyces cerevisiae [Dittrich 1998]
- n-hexacosanoyl-CoA + malonyl-CoA -> ?; Gossypium hirsutum [Qin 2007]
- octanoyl-CoA + malonyl-CoA -> ?; Saccharomyces cerevisiae [Dittrich 1998]
- oleoyl-CoA + malonyl-CoA -> ? (in contrast to stearic acid-CoA, oleic acid-CoA serves as a less suitable substrate for elongation); Arabidopsis thaliana [Todd 1999]
- oleoyl-CoA + malonyl-CoA -> CoA + 3-oxo-eicosenoyl-CoA + 3-oxo-erucoyl-CoA + CO2 (preferred substrate; product: 3-oxo-eicosenoyl-CoA is the major product); Arabidopsis thaliana [Ghanevati 2002]
- palmitoleoyl-CoA + malonyl-CoA -> ?; Arabidopsis thaliana [Ghanevati 2002]
- palmitoyl-CoA + malonyl-CoA -> 3-oxostearoyl-CoA + CO2 + CoA; Homo sapiens [Naganuma 2014]
- palmitoyl-CoA + malonyl-CoA -> ?; Saccharomyces cerevisiae, Arabidopsis thaliana [Dittrich 1998, Ghanevati 2002]
- palmitoyl-CoA + malonyl-CoA -> ? (best substrate for KCS1); Arabidopsis thaliana [Blacklock 2006]
- stearoyl-CoA + malonyl-CoA -> ?; Arabidopsis thaliana [Ghanevati 2002]
- stearoyl-CoA + malonyl-CoA -> ? (best substrate for At2g26640 and FAE1); Arabidopsis thaliana [Blacklock 2006]
- stearoyl-CoA + malonyl-CoA -> CoA + 3-oxo-eicosanoyl-CoA + CO2 (product: major product); Arabidopsis thaliana [Todd 1999]
- very-long-chain acyl-CoA + malonyl-CoA -> CoA + very-long-chain 3-oxoacyl-CoA + CO2; Arabidopsis thaliana, Brassica napus, Saccharomyces cerevisiae, Saccharomyces cerevisiae W3031B [Blacklock 2006, Katavic 2004, Toke 1996, Oh 1997, Reina-Pinto 2009, Lee 2009]

Cofactors:
- CoA, NADPH and ATP have no effect on the condensation activity of the recombinant enzyme; Arabidopsis thaliana [Ghanevati 2002]

Metals and ions:
- Mg2+ (required); Homo sapiens [Naganuma 2014]

Activators (+):
- the 3-ketoacyl-CoA reductase, KAR, the enzyme catalyzing the next step in metabolism after fatty acid elongase ELOVL6, largely stimulates ELOVL6 activity. Activity of purified enzyme ELOVL6 is enhanced by about 3fold in the presence of 3-ketoacyl-CoA reductase, KAR. This effect is KAR enzyme activity-independent, since it is observed in the absence of NADPH and in the poorly active or inactive KAR mutants, overview. ELOVL6 enzyme activity is also enhanced in a KAR enzyme activity-dependent manner; Homo sapiens [Naganuma 2014]
- NADPH (ELOVL6 activity in membrane fractions is enhanced in the presence of NADPH); Homo sapiens [Naganuma 2014]

Inhibitors (-):
- not inhibited by aristolochic acid; Arabidopsis thaliana [Reina-Pinto 2009]
- mefluidide; Lemna aequinoctialis [Tresch 2012]
- mefluidide (selective inhibitor of KCS1, CER6, and CER60 enzyme activities in vivo. FAE1 and KCS2 are inhibited by mefluidide only slightly. At 0.1 mM mefluidide, isozymes FAE1, KCS1, KCS2, KCS20, CER60, and CER6 are inhibited by 5.1%, 91%, 0.3%, 26.9%, 71.8%, 51.2% respectively); Arabidopsis thaliana [Tresch 2012]
- metazachlor; Lemna aequinoctialis [Tresch 2012]
- metazachlor (selective inhibitor of KCS1, CER6, and CER60 enzyme activities in vivo. Strong micromolar inhibitor of FAE1 and KCS2. At 0.1 mM metazachlor, isozymes FAE1, KCS1, KCS2, KCS20, CER60, CER6, and KCS17 are inhibited by 95.7%, 93%, 82.4%, 97.5%, 100%, 100%, and 100%, respectively); Arabidopsis thaliana [Tresch 2012]
- perfluidone; Lemna aequinoctialis [Tresch 2012]
- perfluidone (selective inhibitor of KCS1, CER6, and CER60 enzyme activities in vivo. Strong micromolar inhibitor of FAE1 and KCS2); Arabidopsis thaliana [Tresch 2012]

IC50:
- 0.000032 mM for mefluidide (isozyme CER6, pH and temperature not specified in the publication); Arabidopsis thaliana [Tresch 2012]
- 0.00021 mM for perfluidone (isozyme CER6, pH and temperature not specified in the publication); Arabidopsis thaliana [Tresch 2012]
- 0.00199 mM for mefluidide (isozyme FAE1, pH and temperature not specified in the publication); Arabidopsis thaliana [Tresch 2012]
- 0.0076 mM for metazachlor (isozyme FAE1, pH and temperature not specified in the publication); Arabidopsis thaliana [Tresch 2012]
- 0.114 mM for metazachlor (isozyme CER6, pH and temperature not specified in the publication); Arabidopsis thaliana [Tresch 2012]
- 0.5 mM for perfluidone (IC50 above 0.5 mM, isozyme FAE1, pH and temperature not specified in the publication); Arabidopsis thaliana [Tresch 2012]

KM:
- 0.00122 mM for palmitoyl-CoA (pH 6.8, 37°C, recombinant enzyme); Homo sapiens [Naganuma 2014]
- 0.05 mM for lauroyl-CoA (in 10 mM Tris/maleic acid pH 6.7, 0.65 M mannitol and 0.36 mM EGTA, at 30°C); Saccharomyces cerevisiae [Dittrich 1998]
- 0.13 mM for palmitoyl-CoA (in 10 mM Tris/maleic acid pH 6.7, 0.65 M mannitol and 0.36 mM EGTA, at 30°C); Saccharomyces cerevisiae [Dittrich 1998]
- 0.33 mM for octanoyl-CoA (in 10 mM Tris/maleic acid pH 6.7, 0.65 M mannitol and 0.36 mM EGTA, at 30°C); Saccharomyces cerevisiae [Dittrich 1998]
- 0.4 mM for myristoyl-CoA (in 10 mM Tris/maleic acid pH 6.7, 0.65 M mannitol and 0.36 mM EGTA, at 30°C); Saccharomyces cerevisiae [Dittrich 1998]
- 0.83 mM for decanoyl-CoA (in 10 mM Tris/maleic acid pH 6.7, 0.65 M mannitol and 0.36 mM EGTA, at 30°C); Saccharomyces cerevisiae [Dittrich 1998]

Function:
- malfunction (FAE1 misexpression plants are similar to the wild type but display an essentially glabrous phenotype, owing to the selective death of trichome cells. Nuclei of arrested trichome cells in FAE1 misexpression plants cell-autonomously accumulate high levels of DNA damage, including double-strand breaks characteristic of lipoapoptosis); Arabidopsis thaliana [Reina-Pinto 2009]
- malfunction (complete loss of KCS1 expression results in decreases of up to 80% in the levels of C26 to C30 wax alcohols and aldehydes, while smaller effects are observed on the major wax components, i.e. the C29 alkanes and C29 ketones on leaves, stems and siliques. The loss of KCS1 expression does not result in complete loss of any individual wax component or significantly decrease the total wax load); Arabidopsis thaliana [Todd 1999]
- malfunction (complete loss of isoform KCS20 and KCS2 genes decreases the total wax content in stems and leaves by 20% and 15%, respectively. Kcs20 kcs2/daisy-1 double mutants exhibit significant reduction of C22 and C24 very-long-chain fatty acid derivatives but accumulation of C20 very-long-chain fatty acid derivatives in aliphatic suberin); Arabidopsis thaliana [Lee 2009]
- malfunction (enzyme mutations reduce the amount of wax, but not the total load of cutin in leaf blades, and result in an increased rate of water loss. Enzyme defects affect cuticle structure, water barrier properties of the cuticle and infection by the powdery mildew fungus); Hordeum vulgare [Li 2018]
- malfunction (null mutations in ELO3 result in accumulation of labeled precursors into inositol phosphoceramide, with little labeling in the more complex mannosylated sphingolipids, whereas disruption of ELO2 results in reduced levels of all sphingolipids. Mutations in ELO3 lead to elevated levels of C20 and C22 fatty acids (most abundant species is behenic acid which averages 3.1% of the total fatty acyl mass, a 10fold increase over wild type levels). ELO3 disruption results in an approximate 20% increase in the total levels of very long chain species. Sharply reduced levels of cerotic acid (approximately 20% wild type levels) and hydroxy-cerotic acid (approximately 40% of wild type levels) are found in an elo2 mutant strain); Saccharomyces cerevisiae [Oh 1997]
- malfunction (suppression of CUT1 in transgenic Arabidopsis plants results in waxless (eceriferum) stems and siliques as well as conditional male sterility. In CUT1-suppressed plants, the C24 chain-length wax components predominate. Both decarbonylation and acyl reduction pathways are down-regulated in cut1-suppressed plants); Arabidopsis thaliana [Millar 1999]
- metabolism (the enzyme is involved in docosahexaenoic acid synthesis pathway in the teleost Solea senegalensis); Solea senegalensis [Morais 2015]
- metabolism (the enzyme is involved in the fatty acid elongation cycle consisting of the reaction steps of condensation, reduction, dehydration, and reduction); Homo sapiens [Naganuma 2014]
- metabolism (the enzyme is involved in very-long-chain fatty acid elongation beyond C22. Elongation beyond C24 requires the participation of CER2); Oryza sativa Japonica Group [Wang 2017]
- physiological function (3-ketoacyl-CoA reductase, KAR, regulates enzyme ELOVL6 via two modes: in the first mode, KAR may induce conformational changes in ELOVL6 to become a structure that can undergo catalysis. In the second mode, conversion of 3-oxoacyl-CoA to 3-hydroxyacyl-CoA by KAR may facilitate release of the product from the presumed ELOVL6-KAR complex); Homo sapiens [Naganuma 2014]
- physiological function (Elo2p is involved in the elongation of fatty acids up to 24 carbons and has the highest affinity for substrates with chain lengths less than 22 carbons. Elo3p has a broader substrate specificity and is essential for the conversion of 24-carbon acids to 26-carbon species); Saccharomyces cerevisiae [Oh 1997]
- physiological function (Elovl1 knockout mice die shortly after birth due to epidermal barrier defects. The lipid lamellae in the stratum corneum are largely diminished in these mice. In the epidermis of the Elovl1-null mice, the levels of Cers with more than C26 fatty acids are decreased, while those of Cers with less than C24 fatty acids are increased. The levels of C24 sphingomyelin are reduced, accompanied by an increase in C20 sphingomyelin levels. Ceramide synthases, CerS2 and CerS3, expressed in an epidermal layer-specific manner, regulate Elovl1 to produce acyl coenzyme As with different chain lengths); Mus musculus [Sassa 2013]
- physiological function (FAE1 is the rate-limiting enzyme for very-long-chain fatty acid biosynthesis in Arabidopsis seed); Arabidopsis thaliana [Millar 1997]
- physiological function (a MALCE1 gene-silenced strain exhibits a low content of octadecanoic acid and a high content of hexadecanoic acid); Mortierella alpina [Sakuradani 2009]
- physiological function (elongase Onion2 mutants produce very small shoots in which leaves are fused to each other, and cease growing after germination. The midrib of Onion2 mutant leaf blades is not developed correctly. The amount of saturated very-long-chain fatty acids of C = 20, 24, 26, 28 and 30 is reduced in the mutant shoots); Oryza sativa [Tsuda 2013]
- physiological function (enzyme overexpression increases the cuticular wax load and the quantity of C30-C34 fatty acids in rice leaves. The enzyme is involved in reproductive and vegetative organ development processes as well as epicuticular wax formation in rice); Oryza sativa Japonica Group [Wang 2017]
- physiological function (enzymic activity of FAE1 is required to suppress trichome development. The enzyme plays a role in the biosynthesis of cutin); Arabidopsis thaliana [Reina-Pinto 2009]
- physiological function (in rice lines in which the gene encoding a fatty acid elongase, CUT1L, is silenced, both 1-aminocyclopropane-1-carboxylic acid synthase ACS1 expression and aerenchyma formation are reduced. The expression of ACS1, CUT1L, and ATP-binding cassette transporter RCN1/OsABCG5 is induced predominantly in the outer part of roots under stagnant conditions. In rice under oxygen-deficient conditions, very-long-chain fatty acids increase ethylene production by promoting 1-aminocyclopropane-1-carboxylic acid biosynthesis in the outer part of roots, which, in turn, induces aerenchyma formation in the root cortex); Oryza sativa [Yamauchi 2015]
- physiological function (isoforms KCS20 and KCS2/DAISY are functionally redundant in the two-carbon elongation to C22 very-long-chain fatty acid that is required for cuticular wax and root suberin biosynthesis); Arabidopsis thaliana [Lee 2009]
- physiological function (rosette leafs of CER2-LIKE1 mutant plants show increased levels of C30-derived waxes and less C32-derived C31 alkane. Transferase CER2 and CER2-LIKE1-1 have redundant functions in elongation past C28 in leaves. CER2-LIKE1 partially rescues the stem wax-deficient phenotype of cer2-5. Yeast cells coexpressing condensing enzyme CER6 and CER2-LIKE1 synthesize C28, C30, C32, and C34 very-long-chain fatty acids); Arabidopsis thaliana [Haslam 2015]
- physiological function (the CUT1 enzyme is required for cuticular wax biosynthesis and pollen fertility); Arabidopsis thaliana [Millar 1999]
- physiological function (the enzyme has strong capability for improving the erucic acid content); Crambe hispanica subsp. abyssinica [Fujisawa 2008]
- physiological function (the enzyme is required for epicuticular wax in bolting stems); Arabidopsis thaliana [Kunst 2000]
- physiological function (the enzyme plays a role in the production of epicuticular and pollen coat lipids more than 28 carbons long); Arabidopsis thaliana [Fiebig 2000]
- physiological function (the enzyme plays a role in wax biosynthesis and is involved in both, the decarbonylation and acyl-reduction wax synthesis pathways); Arabidopsis thaliana [Todd 1999]
- physiological function (transferase CER2 and CER2-LIKE2 have semiredundant functions required for male fertility); Arabidopsis thaliana [Haslam 2015]

Expression:
- functional expression in yeast Saccharomyces cerevisiae results in the accumulation of 18-, 19-, and 20-carbon monounsaturated fatty acids and eicosanoic acid. The transformant efficiently elongates exogenous 9-hexadecenoic acid, 9,12-octadecadienoic acid, and 9,12,15-octadecatrienoic acid; Mortierella alpina [Sakuradani 2009]
- down-regulated (in fasting conditions the effect of lipid level possibly prevails over or interacted with fatty acid composition in regulating the expression of elovl5, which is down-regulated in the liver of fish fed the high lipid diets); Solea senegalensis [Morais 2015]
- down-regulated (the ELO1 gene is repressed in wild type cells that are supplemented with palmitic acid and stearic acid); Saccharomyces cerevisiae [Toke 1996]
- up-regulated (CER6 mRNA increases to more than 7fold in 10 days post anthesis); Gossypium hirsutum [Qin 2007]
- up-regulated (isoform KCS20 mRNA expression is stimulated about 2fold by drought stress (air-drying for 6 h). Isoform KCS2/DAISY mRNA expression is stimulated about 4 fold at 200 mM mannitol, about 60fold at drought stress, about 3fold at 100 mM NaCl, and about 20fold at 0.1 mM abscisic acid); Arabidopsis thaliana [Lee 2009]
- up-regulated (light is required for expression and expression is increased by salt and drought treatments); Arabidopsis thaliana [Kunst 2000]
- up-regulated (the ELO1 gene is rapidly induced in wild type cells that are supplemented with myristic acid); Saccharomyces cerevisiae [Toke 1996]
- up-regulated (the expression of 1-aminocyclopropane-1-carboxylic acid synthase ACS1, CUT1L, and ATP-binding cassette transporter RCN1/OsABCG5 is induced predominantly in the outer part of roots under stagnant conditions); Oryza sativa [Yamauchi 2015]

Localisation:
- endoplasmic reticulum; Arabidopsis thaliana [Haslam 2015]
- membrane; Saccharomyces cerevisiae, Arabidopsis thaliana, Homo sapiens [Dittrich 1998, Ghanevati 2002, Toke 1996, Oh 1997, Todd 1999, Naganuma 2014]
- membrane (integral membrane protein); Gossypium hirsutum [Qin 2007]
- microsome; Arabidopsis thaliana [Millar 1997]

Source tissue:
- enzyme is specifically expressed in the outermost cell layer of young lateral organs; Oryza sativa [Tsuda 2013]
- not detected in root, leaf, stem, and ovule; Gossypium hirsutum [Qin 2007]
- not expressed in roots; Arabidopsis thaliana [Kunst 2000]
- cauline leaf; Arabidopsis thaliana [Lee 2009]
- cotton fibre (detected only in the elongating wild type cotton fibre cells); Gossypium hirsutum [Qin 2007]
- cotyledon; Arabidopsis thaliana [Todd 1999]
- enterocyte; Solea senegalensis [Morais 2015]
- epidermis; Arabidopsis thaliana [Kunst 2000, Millar 1999, Reina-Pinto 2009]
- epidermis (isoform KCS20 and KCS2/DAISY transcripts are approximately 4 and 2fold higher in epidermal peels than in stem); Arabidopsis thaliana [Lee 2009]
- fibroblast; Homo sapiens [Purdy 2015]
- flower; Arabidopsis thaliana [Todd 1999, Haslam 2015]
- flower (highest expression of isoform KCS2/DAISY); Arabidopsis thaliana [Lee 2009]
- hepatocyte; Solea senegalensis [Morais 2015]
- inflorescence; Oryza sativa Japonica Group [Wang 2017]
- intestine; Solea senegalensis [Morais 2015]
- leaf; Arabidopsis thaliana, Hordeum vulgare, Oryza sativa Japonica Group [Todd 1999, Lee 2009, Li 2018, Wang 2017]
- leaf (cauline leaf); Arabidopsis thaliana [Haslam 2015]
- leaf sheath; Oryza sativa Japonica Group [Wang 2017]
- liver; Solea senegalensis [Morais 2015]
- panicle; Oryza sativa [Tsuda 2013]
- pistil; Oryza sativa [Tsuda 2013]
- pollen; Arabidopsis thaliana [Fiebig 2000]
- root; Arabidopsis thaliana, Oryza sativa, Oryza sativa Japonica Group [Todd 1999, Lee 2009, Yamauchi 2015, Wang 2017]
- rosette; Arabidopsis thaliana [Haslam 2015]
- seed; Arabidopsis thaliana [Ghanevati 2002, Millar 1997, Todd 1999]
- seed (FAE1 is a seed-specific enzyme); Arabidopsis thaliana [Reina-Pinto 2009]
- seedling (highest expression in aerial part of 2-week-old seedlings); Oryza sativa Japonica Group [Wang 2017]
- seedling (highest expression of isoform KCS20); Arabidopsis thaliana [Lee 2009]
- shoot (high expression); Arabidopsis thaliana [Kunst 2000]
- shoot (shoot apex); Oryza sativa [Tsuda 2013]
- silique; Arabidopsis thaliana [Lee 2009]
- spermatid; Arabidopsis thaliana [Kunst 2000]
- stem; Arabidopsis thaliana, Oryza sativa Japonica Group [Fiebig 2000, Todd 1999, Lee 2009, Wang 2017]
- trichome; Arabidopsis thaliana [Reina-Pinto 2009]

Post-translational modification:
- glycoprotein (deglycosylation is possibel with Endo H); Homo sapiens [Naganuma 2014]

Variants:
- strains containing mutant forms of elo1 with deletion of fatty acid synthase 2 cannot elongate myristic acid but palmitic acid; Saccharomyces cerevisiae [Toke 1996]
- C223A (the mutant enzyme lacking the acylation site is unable to carry out decarboxylation of malonyl-CoA even when oleic acid-CoA is present); Arabidopsis thaliana [Ghanevati 2002]
- H391A (the mutant enzyme lacking the acylation site is unable to carry out decarboxylation of malonyl-CoA even when oleic acid-CoA is present); Arabidopsis thaliana [Ghanevati 2002]
- H391K (the mutant shows very low condensation activity); Arabidopsis thaliana [Ghanevati 2002]
- H391Q (the mutant shows low condensation activity (25% activity compared to the wild type enzyme)); Arabidopsis thaliana [Ghanevati 2002]
- N424D (the mutant shows low condensation activity); Arabidopsis thaliana [Ghanevati 2002]
- N424H (the mutant enzyme lacking the acylation site is unable to carry out decarboxylation of malonyl-CoA even when oleic acid-CoA is present); Arabidopsis thaliana [Ghanevati 2002]
- S282A (the mutant shows reduced activity with 20:1DELTA11 and erucic acid-CoA as substrates compared to the wild type enzyme); Brassica napus [Katavic 2004]
- S282C (the mutant shows increased activity with 20:1DELTA11 and erucic acid-CoA as substrates compared to the wild type enzyme); Brassica napus [Katavic 2004]
- S282G (the mutant shows wild type activity with 20:1DELTA11 and erucic acid-CoA as substrates); Brassica napus [Katavic 2004]
- S282I (the mutant is inactive); Brassica napus [Katavic 2004]
- S282N (the mutant is inactive); Brassica napus [Katavic 2004]
- S282Q (the mutant is inactive); Brassica napus [Katavic 2004]
- S282T (the mutant shows reduced activity with 20:1DELTA11 and erucic acid-CoA as substrates compared to the wild type enzyme); Brassica napus [Katavic 2004]
- S282V (the mutant is inactive); Brassica napus [Katavic 2004]
- S282Y (the mutant is inactive); Brassica napus [Katavic 2004]

References:
[Dittrich 1998] Dittrich, F.; Zajonc, D.; Huhne, K.; Hoja, U.; Ekici, A.; Greiner, E.; Klein, H.; Hofmann, J.; Bessoule, J.J.; Sperling, P.; Schweizer, E. Fatty acid elongation in yeast. Biochemical characteristics of the enzyme system and isolation of elongation-defective mutants (1998), Eur. J. Biochem., 252, 477-485.
[Blacklock 2008] Blacklock, B.J.; Kelley, D.; Patel, S. A fatty acid elongase ELO with novel activity from Dictyostelium discoideum (2008), Biochem. Biophys. Res. Commun., 374, 226-230.
[Sakuradani 2009] Sakuradani, E.; Nojiri, M.; Suzuki, H.; Shimizu, S. Identification of a novel fatty acid elongase with a wide substrate specificity from arachidonic acid-producing fungus Mortierella alpina 1S-4 (2009), Appl. Microbiol. Biotechnol., 84, 709-716.
[Fujisawa 2008] Fujisawa, M.; Watanabe, M.; Choi, S.K.; Teramoto, M.; Ohyama, K.; Misawa, N. Enrichment of carotenoids in flaxseed (Linum usitatissimum) by metabolic engineering with introduction of bacterial phytoene synthase gene crtB (2008), J. Biosci. Bioeng., 105, 636-641.
[Blacklock 2006] Blacklock, B.; Jaworski, J. Substrate specificity of Arabidopsis 3-ketoacyl-CoA synthases (2006), Biochem. Biophys. Res. Commun., 346, 583-590.
[Kunst 2000] Kunst, L.; Clemens, S.; Hooker, T. Expression of the wax-specific condensing enzyme CUT1 in Arabidopsis (2000), Biochem. Soc. Trans., 28, 651-654.
[Ghanevati 2002] Ghanevati, M.; Jaworski, J. Engineering and mechanistic studies of the Arabidopsis FAE1 beta-ketoacyl-CoA synthase, FAE1 KCS (2002), Eur. J. Biochem., 269, 3531-3539.
[Katavic 2004] Katavic, V.; Barton, D.; Giblin, E.; Reed, D.; Kumar, A.; Taylor, D. Gaining insight into the role of serine 282 in B. napus FAE1 condensing enzyme (2004), FEBS Lett., 562, 118-124.
[Toke 1996] Toke, D.; Martin, C. Isolation and characterization of a gene affecting fatty acid elongation in Saccharomyces cerevisiae (1996), J. Biol. Chem., 271, 18413-18422.
[Oh 1997] Oh, C.; Toke, D.; Mandala, S.; Martin, C. ELO2 and ELO3, homologues of the Saccharomyces cerevisiae ELO1 gene, function in fatty acid elongation and are required for sphingolipid formation (1997), J. Biol. Chem., 272, 17376-17384.
[Qin 2007] Qin, Y.; Pujol, F.; Hu, C.; Feng, J.; Kastaniotis, A.; Hiltunen, J.; Zhu, Y. Genetic and biochemical studies in yeast reveal that the cotton fibre-specific GhCER6 gene functions in fatty acid elongation (2007), J. Exp. Bot., 58, 473-481.
[Tresch 2012] Tresch, S.; Heilmann, M.; Christiansen, N.; Looser, R.; Grossmann, K. Inhibition of saturated very-long-chain fatty acid biosynthesis by mefluidide and perfluidone, selective inhibitors of 3-ketoacyl-CoA synthases (2012), Phytochemistry, 76, 162-171.
[Millar 1999] Millar, A.; Clemens, S.; Zachgo, S.; Michael Giblin, E.; Taylor, D.; Kunst, L. CUT1, an Arabidopsis gene required for cuticular wax biosynthesis and pollen fertility, encodes a very-long-chain fatty acid condensing enzyme (1999), Plant Cell, 11, 825-838.
[Fiebig 2000] Fiebig, A.; Mayfield, J.; Miley, N.; Chau, S.; Fischer, R.; Preuss, D. Alterations in CER6, a gene identical to CUT1, differentially affect long-chain lipid content on the surface of pollen and stems (2000), Plant Cell, 12, 2001-2008.
[Reina-Pinto 2009] Reina-Pinto, J.; Voisin, D.; Kurdyukov, S.; Faust, A.; Haslam, R.; Michaelson, L.; Efremova, N.; Franke, B.; Schreiber, L.; Napier, J.; Yephremov, A. Misexpression of fatty acid elongation1 in the Arabidopsis epidermis induces cell death and suggests a critical role for phospholipase A2 in this process (2009), Plant Cell, 21, 1252-1272.
[Millar 1997] Millar, A.; Kunst, L. Very-long-chain fatty acid biosynthesis is controlled through the expression and specificity of the condensing enzyme (1997), Plant J., 12, 121-131.
[Todd 1999] Todd, J.; Post-Beittenmiller, D.; Jaworski, J. KCS1 encodes a fatty acid elongase 3-ketoacyl-CoA synthase affecting wax biosynthesis in Arabidopsis thaliana (1999), Plant J., 17, 119-130.
[Lee 2009] Lee, S.; Jung, S.; Go, Y.; Kim, H.; Kim, J.; Cho, H.; Park, O.; Suh, M. Two Arabidopsis 3-ketoacyl CoA synthase genes, KCS20 and KCS2/DAISY, are functionally redundant in cuticular wax and root suberin biosynthesis, but differentially controlled by osmotic stress (2009), Plant J., 60, 462-475.
[Purdy 2015] Purdy, J.G.; Shenk, T.; Rabinowitz, J.D. Fatty acid elongase 7 catalyzes lipidome remodeling essential for human cytomegalovirus replication (2015), Cell Rep., 10, 1375-1385.
[Sassa 2013] Sassa, T.; Ohno, Y.; Suzuki, S.; Nomura, T.; Nishioka, C.; Kashiwagi, T.; Hirayama, T.; Akiyama, M.; Taguchi, R.; Shimizu, H.; Itohara, S.; Kihara, A. Impaired epidermal permeability barrier in mice lacking elovl1, the gene responsible for very-long-chain fatty acid production (2013), Mol. Cell. Biol., 33, 2787-2796.
[Tsuda 2013] Tsuda, K.; Akiba, T.; Kimura, F.; Ishibashi, M.; Moriya, C.; Nakagawa, K.; Kurata, N.; Ito, Y. ONION2 fatty acid elongase is required for shoot development in rice (2013), Plant Cell Physiol., 54, 209-217.
[Haslam 2015] Haslam, T.M.; Haslam, R.; Thoraval, D.; Pascal, S.; Delude, C.; Domergue, F.; Fernandez, A.M.; Beaudoin, F.; Napier, J.A.; Kunst, L.; Joubes, J. ECERIFERUM2-LIKE proteins have unique biochemical and physiological functions in very-long-chain fatty acid elongation (2015), Plant Physiol., 167, 682-692.
[Yamauchi 2015] Yamauchi, T.; Shiono, K.; Nagano, M.; Fukazawa, A.; Ando, M.; Takamure, I.; Mori, H.; Nishizawa, N.K.; Kawai-Yamada, M.; Tsutsumi, N.; Kato, K.; Nakazono, M. Ethylene biosynthesis is promoted by very-long-chain fatty acids during lysigenous aerenchyma formation in rice roots (2015), Plant Physiol., 169, 180-193.
[Naganuma 2014] Naganuma, T.; Kihara, A. Two modes of regulation of the fatty acid elongase ELOVL6 by the 3-ketoacyl-CoA reductase KAR in the fatty acid elongation cycle (2014), PLoS ONE, 9, e101823.
[Morais 2015] Morais, S.; Mourente, G.; Martinez, A.; Gras, N.; Tocher, D.R. Docosahexaenoic acid biosynthesis via fatty acyl elongase and DELTA4-desaturase and its modulation by dietary lipid level and fatty acid composition in a marine vertebrate (2015), Biochim. Biophys. Acta, 1851, 588-597 .
[Li 2018] Li, C.; Haslam, T.M.; Krueger, A.; Schneider, L.M.; Mishina, K.; Samuels, L.; Yang, H.; Kunst, L.; Schaffrath, U.; Nawrath, C.; Chen, G.; Komatsuda, T.; von Wettstein-Knowles, P. The beta-ketoacyl-CoA synthase HvKCS1, encoded by Cer-zh, plays a key role in synthesis of barley leaf wax and germination of barley powdery mildew (2018), Plant Cell Physiol., 59, 806-822 .
[Wang 2017] Wang, X.; Guan, Y.; Zhang, D.; Dong, X.; Tian, L.; Qu, L.Q. A beta-ketoacyl-CoA synthase is involved in rice leaf cuticular wax synthesis and requires a CER2-LIKE protein as a cofactor (2017), Plant Physiol., 173, 944-955 .